Vmn1r9 (MGI:MGI:2159466)
GO-CAM causal activity model. Organism: Mus musculus.

Annotated activities:
- Vmn1r9 acts causally upstream of or within response to pheromone [PMID 11802169]
- Vmn1r9 has pheromone binding [PMID 11802169]
- Vmn1r9 has pheromone receptor activity [PMID 11802169]
Other statements:
- Vmn1r9 (located in plasma membrane) [PMID 11802169]